Compound: trans-9(S),10(S)-Dihydrodiolphenanthrene
KEGG compound C11428

Properties
* Formula: C14H12O2
* Exact mass: 212.0837
* Mol weight: 212.24

Reactions
* Phenanthrene-9,10-oxide + H2O <=> trans-9(S),10(S)-Dihydrodiolphenanthrene (R05658, EC 3.3.2.-)
* trans-9(S),10(S)-Dihydrodiolphenanthrene <=> 9-Hydroxyphenanthrene + H2O (R07708)

Pathways
* Polycyclic aromatic hydrocarbon degradation (map00624)
* Microbial metabolism in diverse environments (map01120)

Cross-references
* PubChem: 13600
* ChEBI: 28951
* J-GLOBAL: J88.133C
